# Balsalazide (INN)
KEGG drug D07488

## Properties
  Formula: C17H15N3O6
  Exact mass: 357.0961
  Mol weight: 357.32

## Efficacy
  Anti-inflammatory (gastrointestinal)

## Class
  Anti-inflammatory
  DG01504  Nonsteroidal anti-inflammatory drug (NSAID)
  DG01909  Anti-inflammatory drug, salicylic acid derivatives

## Classification
  Anatomical Therapeutic Chemical (ATC) classification > A ALIMENTARY TRACT AND METABOLISM > A07 ANTIDIARRHEALS, INTESTINAL ANTIINFLAMMATORY/ANTIINFECTIVE AGENTS > A07E INTESTINAL ANTIINFLAMMATORY AGENTS > A07EC Aminosalicylic acid and similar agents > A07EC04 Balsalazide
  Drug groups > Anti-inflammatory > DG01504  Nonsteroidal anti-inflammatory drug (NSAID) > DG01909  Anti-inflammatory drug, salicylic acid derivatives > DG00100  Balsalazide

## Comment
  Salicylic acid derivative
  ATC code: A07EC04
  Chemical structure group: DG00100
  Product (DG00100): D02715<US>

## Cross-references
  CAS: 80573-04-2
  PubChem: 51091813
  LigandBox: D07488
